Caption: Proposed mechanism for the regulation of opioid receptor functional competence by activation of BK signaling, based on , , ,, , and the present study. BK, acting via bradykinin B2 receptors, activates PLC to produce inositol trisphosphate (IP3) and diacylglycerol (DAG). The B2-selective antagonist, d-Arg-l-Arg-l-Pro-l-Hyp-Gly-l-(2-thienyl)Ala-l-Ser-d-1,2,3,4-tetrahydro-3-isoquinolinecarbonyl-l-(2α,3β,7aβ)-octahydro-1H-indole-2-carbonyl-l-Arg (HOE 140), but not the B1-selective antagonist, Lys-[Leu8]des-Arg9-BK, prevents BK from eliciting functional competence. Agonists at other Gq-coupled receptors, such as the protease-activated receptor 2, will also induce functional competence. DAG activates PKC. Inhibitors of PKC, such as Bis or 5,6,7,13-tetrahydro-13-methyl-5-oxo-12H-indolo[2,3-a]pyrrolo[3,4-c]carbazole-12-propanenitrile (Go 6976), prevent the induction of functional competence by BK and activators of PKC, such the phorbol ester, phorbol dibutyrate (PdBu), promote functional competence. Activation of PKC in turn increases phospholipase A2-mediated AA release, which is metabolized by a COX. Inhibitors of COX, such as Indo, prevent induction of functional competence by BK and PdBu. Application of exogenous AA induces functional competence, which is not blocked by inhibitors of PKC; however, inhibition of COX blocks functional competence induced by PdBu, suggesting that the phospholipase A2 (PLA2)-AA-COX pathway is downstream from PKC. As indicated by the dashed lines, the COX-generated AA metabolite that promotes functional competence is not known. Inhibitors of the RGD-binding class of integrins also block induction of functional competence by BK, suggesting that RGD-binding integrins are necessary for production of functional competence by BK. It is not known whether integrins are an intermediary in BK signaling or act in parallel with BK to promote functional competence of opioid receptors systems. The effect of BK on the opioid receptor signaling system seems to be at the receptor-G protein level because BK pretreatment enhances opioid agonist-stimulated GTP[γ35S] binding.
Paper: Regulation of κ-Opioid Receptor Signaling in Peripheral Sensory Neurons In Vitro and In Vivo. Kelly A. Berg, et al. J Pharmacol Exp Ther. 2011 Jul;338(1):92-99. PMC3126642, Fig. 9
Pathway figure: Proposed mechanism for the regulation of opioid receptor functional competence by activation of BK signaling, based on , , ,, , and the present study
